Ortholog: two pore calcium channel protein, plant
KEGG ortholog K16900
Symbol: TPC1, CCH1

## Functional classification
- KEGG Orthology (KO) > Brite Hierarchies > Protein families: signaling and cellular processes > Ion channels
- Ion channels > Voltage-gated cation channels > Calcium channel, two-pore (TPC)

## Genes in model organisms
- Arabidopsis thaliana (thale cress): TPC1
- Oryza sativa japonica (Japanese rice): OsJ_03004

## Cross-references
- GO: 0005245
- TC: 1.A.1.11.13 1.A.1.11.26 1.A.1.11.30

## References
- Hashimoto K et al. Functional analysis of a rice putative voltage-dependent Ca2+ channel, OsTPC1, expressed in yeast cells lacking its homologous gene CCH1. Plant Cell Physiol 45:496-500 (2004) doi:10.1093/pcp/pch053
- Kurusu T et al. Identification of a putative voltage-gated Ca2+ -permeable channel (OsTPC1) involved in Ca2+ influx and regulation of growth and development in rice. Plant Cell Physiol 45:693-702 (2004) doi:10.1093/pcp/pch082
- Peiter E et al. The vacuolar Ca2+-activated channel TPC1 regulates germination and stomatal movement. Nature 434:404-8 (2005) doi:10.1038/nature03381
